EC 6.3.2.2, glutamate---cysteine ligase (SABIO-RK enzyme)
Other names: L-glutamate:L-cysteine gamma-ligase (ADP-forming); gamma-glutamylcysteine synthetase; gamma-glutamyl-L-cysteine synthetase; gamma-glutamylcysteinyl synthetase
Class: Ligases > Forming carbon-nitrogen bonds > Acid--amino-acid ligases (peptide synthases)

Reactions measured:
- ATP + L-Glutamate + L-Cysteine <-> ADP + Phosphate + gamma-L-Glutamyl-L-cysteine
- ATP + N-Methyl-L-glutamate + L-alpha-Aminobutyrate <-> ADP + Phosphate + gamma-(N-Methyl-L-glutamyl)-L-alpha-aminobutyrate
- ATP + L-alpha-Aminobutyrate + L-alpha-Methyl glutamate <-> ADP + Phosphate + L-alpha-Methyl-gamma-glutamyl-L-alpha-aminobutyrate
- ATP + L-alpha-Aminobutyrate + L-alpha-Ethyl glutamate <-> ADP + Phosphate + L-alpha-Ethyl-gamma-glutamyl-L-alpha-aminobutyrate
- ATP + L-Glutamate + S-Methyl-L-cysteine <-> ADP + Phosphate + L-gamma-Glutamyl-S-methyl-L-cysteine
- ATP + L-Glutamate + O-Methylserine <-> ADP + Phosphate + L-gamma-Glutamyl-O-methylserine
- ATP + L-Glutamate + 3-Cyano-L-alanine <-> ADP + Phosphate + L-gamma-Glutamyl-L-beta-cyanoalanine
- ATP + L-Glutamate + L-alpha-Aminobutyrate <-> ADP + Phosphate + L-gamma-Glutamyl-L-alpha-aminobutyrate
- ATP + L-Glutamate + L-allo-Threonine <-> ADP + Phosphate + L-gamma-Glutamyl-L-allo-threonine
- ATP + L-Valine + L-Glutamate <-> ADP + Phosphate + L-gamma-Glutamyl-L-valine
- ATP + L-Glutamate + L-Threonine <-> ADP + Phosphate + L-gamma-Glutamyl-L-threonine
- ATP + L-Glutamate + L-Serine <-> ADP + Phosphate + L-gamma-Glutamyl-L-serine
- ATP + L-Glutamate + L-Norvaline <-> ADP + Phosphate + L-gamma-Glutamyl-L-norvaline
- ATP + L-Glutamate + L-Norleucine <-> ADP + Phosphate + L-gamma-Glutamyl-L-norleucine
- ATP + L-Leucine + L-Glutamate <-> ADP + Phosphate + L-gamma-Glutamyl-L-leucine
- ATP + L-Isoleucine + L-Glutamate <-> ADP + Phosphate + L-gamma-Glutamyl-L-isoleucine
- ATP + L-Glutamate + L-Allylglycine <-> ADP + Phosphate + L-gamma-Glutamyl-L-allylglycine
- ATP + L-Alanine + L-Glutamate <-> ADP + Phosphate + L-gamma-Glutamyl-L-alanine
- ATP + Glycine + L-Glutamate <-> ADP + Phosphate + L-gamma-Glutamylglycine
- ATP + L-Glutamate + 3-Chloro-L-alanine <-> ADP + Phosphate + L-gamma-Glutamyl-3-chloro-L-alanine
- ATP + L-Glutamate + 3-Aminoisobutanoate <-> ADP + Phosphate + L-gamma-Glutamyl-3-aminoisobutanoate
- ATP + D-Glutamate + L-alpha-Aminobutyrate <-> ADP + Phosphate + D-gamma-Glutamyl-L-alpha-aminobutyrate
- ATP + S-Methyl-L-cysteine + alpha-Aminoethylglutarate <-> ADP + Phosphate + alpha-Aminoethylglutaryl-S-methyl-L-cysteine
- ATP + L-Cysteine + alpha-Aminoethylglutarate <-> ADP + Phosphate + alpha-Aminoethylglutaryl-L-cysteine
- ATP + L-alpha-Aminobutyrate + alpha-Aminoethylglutarate <-> ADP + Phosphate + alpha-Aminoethylglutaryl-L-alpha-aminobutyrate